A compound

Properties:
Formula: C27H31O17
Exact mass: 627.1561
Mol weight: 627.52

Reactions:
1-O-Vanilloyl-beta-D-glucose + Delphinidin 3-O-glucoside <=> Vanillate + this compound (R10297, EC 2.4.1.300)

Pathways:
Anthocyanin biosynthesis (map00942)

Classification:
Lipids > PK  Polyketides > PK12 Flavonoids > PK1201 Anthocyanidins
Glycosides > O-glycosides > Anthocyanin glycosides > Glycosylated delphinidin
Dietary phytochemicals [br08012.html] > Flavonoids

Name of this compound: Delphinidin 3,7-di-O-beta-D-glucoside
KEGG compound C20496

Cross-references:
PubChem: 172232245
ChEBI: 138864
LIPIDMAPS: LMPK12010284
